Reaction: PMF [side 1] + cadaverine [side 1] = PMF [side 2] + cadaverine [side 2]
Mass and charge balanced. Transport between compartments.
Compounds:
- PMF (MNXM01; mnx:PMF), H, charge 1, SMILES [H+]
- cadaverine (MNXM943; chebi:58384), C5H16N2, charge 2, SMILES [NH3+]CCCCC[NH3+]

The same reaction in each source database:
- MetaCyc: H+ [outside] + cadaverine [outside] <=> H+ [inside] + cadaverine [inside]
- Rhea: cadaverine(in) + H(+)(in) = cadaverine(out) + H(+)(out)
- ModelSEED: H+ [outside] + Cadaverine [outside] = H+ [inside] + Cadaverine [inside]

Names: cadaverine:proton symport; TRANS-RXN0-212.cp

Source identifiers: MetaCyc TRANS-RXN0-212, Rhea 29711, ModelSEED rxn27376
MetaNetX MNXR123999
